Gene expression of Sef ( FGF signaling pathway )

Organism: Homo sapiens
Source: INOH (Pathway Commons 12) MI0023855

Evidence (PubMed): 15082862, 16111545

Steps in order:

Step 1. Translocation
Sef (IGS_0000040) (RNA) [nucleus] -> Sef (IGS_0000040) (RNA) [cytosol]
Evidence (PubMed): 15082862, 16111545
Next: step 2

Step 2. Translation
Template: Sef (IGS_0000040) (RNA) [cytosol]
Product: Sef (Il17rd) [integral component of plasma membrane]
Evidence (PubMed): 15082862, 16111545

Genes (1): IGS_0000040
Mus musculus genes: Il17rd